AMP biosynthesis via de novo pathway in Burkholderia lata (strain ATCC 17760 / DSM 23089 / LMG 22485 / NCIMB 9086 / R18194 / 383)

Class: Purine metabolism

Sub-pathway: AMP from IMP
Step 1 of 2: Adenylosuccinate synthetase 1, gene purA1 (Bcep18194_A5102), UniProt Q39FS0, EC 6.3.4.4
  IMP + L-aspartate + GTP = N(6)-(1,2-dicarboxyethyl)-AMP + GDP + phosphate + 2 H(+) [RHEA:15753]
  Cofactors: Mg(2+)
  Location: Cytoplasm
  Evidence for the pathway: by sequence model
Step 1 of 2: Adenylosuccinate synthetase 2, gene purA2 (Bcep18194_C6526), UniProt Q39PN9, EC 6.3.4.4
  IMP + L-aspartate + GTP = N(6)-(1,2-dicarboxyethyl)-AMP + GDP + phosphate + 2 H(+) [RHEA:15753]
  Cofactors: Mg(2+)
  Location: Cytoplasm
  Function: Plays an important role in the de novo pathway of purine nucleotide biosynthesis. Catalyzes the first committed step in the biosynthesis of AMP from IMP.
  Evidence for the pathway: by sequence model
